Lrp1 (MGI:MGI:96828)
Organism: Mus musculus
Type: Gene Ontology causal activity model

Annotated activities:
- Lrp1 acts causally upstream of or within cholesterol metabolic process [mutant phenotype: PMID 17920016]
- Lrp1 acts causally upstream of or within cardiac septum development [mutant phenotype: PMID 25807483]
- Lrp1 acts causally upstream of or within apoptotic cell clearance (occurs in mammary gland epithelium) [mutant phenotype: PMID 15647754]
- Lrp1 acts causally upstream of or within coronary vasculature development [mutant phenotype: PMID 25807483]
- Lrp1 acts causally upstream of or within negative regulation of Wnt signaling pathway [direct assay: PMID 16207730]
- Lrp1 acts causally upstream of or within receptor-mediated endocytosis [direct assay: PMID 21795536]
- Lrp1 has protein binding; input Sorl1 [physical interaction: PMID 19047013]
- Lrp1 has protein binding; input A2m [physical interaction: PMID 17920016]
Other statements:
- Lrp1 (located in membrane) [direct assay: PMID 15082773]
- Lrp1 (located in perinuclear region of cytoplasm) [sequence orthology: PMID 19047013]
- Lrp1 (part of signaling receptor complex) [sequence orthology: PMID 23382219]